Organisms with evidence: Gossypium arboreum
Source: MetaCyc

Steps:
1. (2E,6E)-farnesyl diphosphate => (+)-δ-cadinene + diphosphate (EC 4.2.3.13)
   enzyme: (+)-δ-cadinene synthase, gene not recorded; cofactors: Mg2+
   enzyme: (+)-δ-cadinene synthase [Abies grandis], encoded by f-δsel1 (O64404)
   enzyme: (+)-delta-cadinene synthase [Gossypium arboreum], encoded by CAD1-C1, CAD1-A
2. (+)-δ-cadinene => 2,7-dihydroxycadalene
   no enzyme is linked to this step in the database
3. 2,7-dihydroxycadalene => lacinilene C
   no enzyme is linked to this step in the database

Genes (3): f-δsel1, CAD1-C1, CAD1-A

The pathway described above is: lacinilene C biosynthesis

Identifier: PWY-5828
Pathway class: Terpenoid Biosynthesis
Expected taxonomic range: Gossypium
Expected taxonomic range: Gossypium
References: PMID 8904844, 15849309

Summary:
Lacinilene C is a cotton terpenoid derived from cadinene, which is also a precursor for gossypol biosynthesis. 8-hydroxylation of cadinene leads to gossypol, whereas 7-hydroxylation leads to lacinilene. 7-hydroxylated cadinanes, such as 2,7-dihydroxycadalene and lacinilene C, are phytoalexins induced to accumulate in the foliar tissues after bacteria attack. Inhalation of lacinilene C 7-methyl ether from cotton processing dust was thought to be the cause of chronic respiration distress seen in some fiber mill workers.

The occurrence of the lacinilenes in an optically active form indicates that they are formed enzymatically in vivo. They can also be formed non-enzymatically by in vitro auto-oxidation of 2,7-dihydroxycadalene [Stipanovic81].
